BioModels MODEL1005050000: Salazar2009_PhotoperiodicRegulation

Publication: PMID 20005809

This a model from the article:
Prediction of photoperiodic regulators from quantitative gene circuit models.
Salazar JD, Saithong T, Brown PE, Foreman J, Locke JC, Halliday KJ, Carré IA, Rand DA, Millar AJ Cell 2009 Dec; 139(6): 1170-9 20005809 ,
Abstract:
Photoperiod sensors allow physiological adaptation to the changing seasons. The prevalent hypothesis is that day length perception is mediated through coupling of an endogenous rhythm with an external light signal. Sufficient molecular data are available to test this quantitatively in plants, though not yet in mammals. In Arabidopsis, the clock-regulated genes CONSTANS (CO) and FLAVIN, KELCH, F-BOX (FKF1) and their light-sensitive proteins are thought to form an external coincidence sensor. Here, we model the integration of light and timing information by CO, its target gene FLOWERING LOCUS T (FT), and the circadian clock. Among other predictions, our models show that FKF1 activates FT. We demonstrate experimentally that this effect is independent of the known activation of CO by FKF1, thus we locate a major, novel controller of photoperiodism. External coincidence is part of a complex photoperiod sensor: modeling makes this complexity explicit and may thus contribute to crop improvement.
Note:
There are four models described in the paper. This model corresponds to model 3 (which is a combination of model 1 and model 2). The SBML file is redeveloped from Kevin S
This model is same as BIOMD0000000055 , but with revised light function.

Compartments: compartment (size 1)

Species
- cCOp: initial 0
- cFTm: initial 0
- cLc: initial 0.015
- cLm: initial 0.539
- cLn: initial 0.0855
- cPn: initial 0.835
- cTc: initial 8.7
- cTm: initial 0.456
- cTn: initial 0.4
- cXc: initial 1.34
- cXm: initial 0.08
- cXn: initial 0.4
- cYc: initial 0.004
- cYm: initial 0.037
- cYn: initial 0.013

Reactions
1. one11: (nothing) => cLm
   modifier: cPn
   rate = compartment * lightFunction(time, lightOffset, lightAmplitude, phase, photoPeriod, cyclePeriod, twilightPeriod) * q1 * cPn
2. two11: (nothing) => cLm
   modifier: cXn (raises the rate)
   rate = compartment * n1 * cXn^a / (g1^a + cXn^a)
3. three11: cLm => (nothing)
   rate = compartment * m1 * cLm / (k1 + cLm)
4. one12: (nothing) => cLc
   modifier: cLm (raises the rate)
   rate = compartment * p1 * cLm
5. three12: cLn => cLc
   rate = compartment * r2 * cLn
6. four12: cLc => (nothing)
   rate = compartment * m2 * cLc / (k2 + cLc)
7. one13: cLc => cLn
   rate = compartment * r1 * cLc
8. three13: cLn => (nothing)
   rate = compartment * m3 * cLn / (k3 + cLn)
9. one14: (nothing) => cTm
   modifiers: cLn (lowers the rate), cYn (raises the rate)
   rate = compartment * n2 * cYn^b / (g2^b + cYn^b) * g3^c / (g3^c + cLn^c)
10. two14: cTm => (nothing)
   rate = compartment * m4 * cTm / (k4 + cTm)
11. one15: (nothing) => cTc
   modifier: cTm (raises the rate)
   rate = compartment * p2 * cTm
12. three15: cTn => cTc
   rate = compartment * r4 * cTn
13. four15: cTc => (nothing)
   rate = compartment * ((1 - lightFunction(time, lightOffset, lightAmplitude, phase, photoPeriod, cyclePeriod, twilightPeriod)) * m5 + m6) * cTc / (k5 + cTc)
14. one16: cTc => cTn
   rate = compartment * r3 * cTc
15. three16: cTn => (nothing)
   rate = compartment * ((1 - lightFunction(time, lightOffset, lightAmplitude, phase, photoPeriod, cyclePeriod, twilightPeriod)) * m7 + m8) * cTn / (k6 + cTn)
16. one17: (nothing) => cXm
   modifier: cTn (raises the rate)
   rate = compartment * n3 * cTn^d / (g4^d + cTn^d)
17. two17: cXm => (nothing)
   rate = compartment * m9 * cXm / (k7 + cXm)
18. one18: (nothing) => cXc
   modifier: cXm (raises the rate)
   rate = compartment * p3 * cXm
19. three18: cXn => cXc
   rate = compartment * r6 * cXn
20. four18: cXc => (nothing)
   rate = compartment * m10 * cXc / (k8 + cXc)
21. one19: cXc => cXn
   rate = compartment * r5 * cXc
22. three19: cXn => (nothing)
   rate = compartment * m11 * cXn / (k9 + cXn)
23. one20: (nothing) => cYm
   modifiers: cLn, cPn, cTn
   rate = compartment * (lightFunction(time, lightOffset, lightAmplitude, phase, photoPeriod, cyclePeriod, twilightPeriod) * q2 * cPn + (lightFunction(time, lightOffset, lightAmplitude, phase, photoPeriod, cyclePeriod, twilightPeriod) * n4 + n5) * g5^e / (g5^e + cTn^e)) * g6^f / (g6^f + cLn^f)
24. two20: cYm => (nothing)
   rate = compartment * m12 * cYm / (k10 + cYm)
25. one21: (nothing) => cYc
   modifier: cYm (raises the rate)
   rate = compartment * p4 * cYm
26. three21: cYn => cYc
   rate = compartment * r8 * cYn
27. four21: cYc => (nothing)
   rate = compartment * m13 * cYc / (k11 + cYc)
28. one22: cYc => cYn
   rate = compartment * r7 * cYc
29. three22: cYn => (nothing)
   rate = compartment * m14 * cYn / (k12 + cYn)
30. one23: (nothing) => cPn
   rate = compartment * (1 - lightFunction(time, lightOffset, lightAmplitude, phase, photoPeriod, cyclePeriod, twilightPeriod)) * p5
31. two23: cPn => (nothing)
   rate = compartment * m15 * cPn / (k13 + cPn)
32. three23: cPn => (nothing)
   rate = compartment * q3 * lightFunction(time, lightOffset, lightAmplitude, phase, photoPeriod, cyclePeriod, twilightPeriod) * cPn
33. COpistranslatedfromCOmthatisassumedtobeequaltocTn: (nothing) => cCOp
   modifier: cTn (raises the rate)
   rate = compartment * vCOm * cTn
34. COpdegradation: cCOp => (nothing)
   rate = compartment * (1 - lightFunction(time, lightOffset, lightAmplitude, phase, photoPeriod, cyclePeriod, twilightPeriod)) * vCOp * cCOp / (kCOp + cCOp)
35. FTinductionbyCOp: (nothing) => cFTm
   modifier: cCOp (raises the rate)
   rate = compartment * vCOFT * cCOp / (kCOFT + cCOp)
36. FTmdegradation: cFTm => (nothing)
   rate = compartment * vFT * cFTm / (kFT + cFTm)

Functions
- lightFunction(t, lightOffset, lightAmplitude, phase, photoPeriod, cyclePeriod, twilightPeriod) = lightOffset + 0.5 * lightAmplitude * (1 + tanh(cyclePeriod * ((t + phase) / cyclePeriod - floor(floor(t + phase) / cyclePeriod)) / twilightPeriod)) - 0.5 * lightAmplitude * (1 + tanh((cyclePeriod * ((t + phase) / cyclePeriod - floor(floor(t + phase) / cyclePeriod)) - photoPeriod) / twilightPeriod)) + 0.5 * lightAmplitude * (1 + tanh((cyclePeriod * ((t + phase) / cyclePeriod - floor(floor(t + phase) / cyclePeriod)) - cyclePeriod) / twilightPeriod))

Parameters
q1 = 2.4514; n1 = 5.1694; a = 3.3064; g1 = 0.876738; m1 = 1.5283; k1 = 1.817; p1 = 0.8295; r1 = 16.8363; r2 = 0.1687; m2 = 20.44; k2 = 1.5644; m3 = 3.6888
k3 = 1.2765; n2 = 3.0087; b = 1.0258; g2 = 0.0368058; g3 = 0.265933; c = 1.0258; m4 = 3.8231; k4 = 2.5734; p2 = 4.324; r3 = 0.3166; r4 = 2.1509; m5 = 0.0013
m6 = 3.1741; k5 = 2.7454; m7 = 0.0492; m8 = 4.0424; k6 = 0.4033; n3 = 0.2431; d = 1.4422; g4 = 0.538811; m9 = 10.1132; k7 = 6.5585; p3 = 2.147; r5 = 1.0352
r6 = 3.3017; m10 = 0.2179; k8 = 0.6632; m11 = 3.3442; k9 = 17.1111; q2 = 2.40178; n4 = 0.0857; n5 = 0.1649; g5 = 1.17803; g6 = 0.0644551; f = 1.0237; e = 3.6064
m12 = 4.297; k10 = 1.7303; p4 = 0.2485; r7 = 2.2123; r8 = 0.2002; m13 = 0.1347; k11 = 1.8258; m14 = 0.6114; k12 = 1.8066; p5 = 0.5; k13 = 1.2; q3 = 1
m15 = 1.2; lightAmplitude = 1; lightOffset = 0; cyclePeriod = 24; photoPeriod = 8; phase = 0; twilightPeriod = 0.0416667; two11_Fch_0 = 8; four12_Fch_0 = 8; vCOm = 1.1452; vCOp = 9.2242; kCOp = 2.0976
vCOFT = 0.6683; kCOFT = 7.3533; vFT = 1.8674; kFT = 5.3925